Relations of Homo sapiens NSL1 in Comparative Toxicogenomics Database, through Pathway Commons
This database curates links between chemicals and genes. Its gene-to-gene pairs are inferred by rule, often only because both genes are linked to the same chemical, so the cited papers may not show a direct effect.

NSL1 has its expression controlled by NOG [PMID 27188386].
NSL1 has its state changed by OGA.
NSL1 is affected by (-)-epigallocatechin 3-gallate [PMID 22079256]; 2-methylcholine [PMID 21179406]; Aflatoxin B2 alpha [PMID 30157460]; Arsenic Trioxide [PMID 22521957]; FR900359 [PMID 37730182]; atrazine [PMID 22378314]; copper(II) sulfate [PMID 19549813]; cyclosporin A [PMID 25562108]; dicrotophos [PMID 28302478]; disodium selenite [PMID 18175754]; dorsomorphin [PMID 27188386]; doxorubicin [PMID 29803840]; enzyme inhibitor [PMID 23301498]; ethanol [PMID 29432896]; gold molecular entity [PMID 34973136]; isobutanol [PMID 29432896]; mercury dibromide [PMID 26272509, 27188386]; p-chloromercuribenzoic acid [PMID 26272509, 27188386]; phenylmercury acetate [PMID 26272509, 27188386]; piroxicam [PMID 21858171]; potassium chromate [PMID 22079256]; urethane [PMID 28818685]; valproic acid [PMID 23179753, 25979313].